SEED subsystem: ABC transporter tungstate (TC 3.A.1.6.2)

Functional roles, each with the reactions it catalyses.

Formylmethanofuran dehydrogenase (tungsten) subunit C (EC 1.2.99.5)
  H2O + NAD + Formylmethanofuran => NADH + CO2 + Methanofuran (rxn11938)

Class: Membrane Transport > ABC transporters